Selenocysteinyl-tRNA(Sec) biosynthesis in Actinobacillus pleuropneumoniae serotype 7 (strain AP76)

Class: Aminoacyl-tRNA biosynthesis

Sub-pathway: L-seryl-tRNA(Sec) from L-serine and tRNA(Sec)
Step 1 of 1: Serine--tRNA ligase, gene serS (APP7_0927), UniProt B3H1K7, EC 6.1.1.11
  tRNA(Ser) + L-serine + ATP = L-seryl-tRNA(Ser) + AMP + diphosphate + H(+) [RHEA:12292]
  tRNA(Sec) + L-serine + ATP = L-seryl-tRNA(Sec) + AMP + diphosphate + H(+) [RHEA:42580]
  Location: Cytoplasm
  Evidence for the pathway: by sequence model

Sub-pathway: selenocysteinyl-tRNA(Sec) from L-seryl-tRNA(Sec) (bacterial route)
Step 1 of 1: L-seryl-tRNA(Sec) selenium transferase, gene selA (APP7_1624), UniProt B3GYP5, EC 2.9.1.1
  L-seryl-tRNA(Sec) + selenophosphate + H(+) = L-selenocysteinyl-tRNA(Sec) + phosphate [RHEA:22728]
  Cofactors: pyridoxal 5'-phosphate
  Location: Cytoplasm
  Evidence for the pathway: by sequence model
